Reaction catalysed:
- 8-amino-3,8-dideoxy-alpha-D-manno-octulosonate + 2-oxoglutarate = 3,8-dideoxy-8-oxo-alpha-D-manno-octulosonate + L-glutamate
Rhea reactions: 8-amino-3,8-dideoxy-alpha-D-manno-octulosonate + 2-oxoglutarate = 3,8-dideoxy-8-oxo-alpha-D-manno-octulosonate + L-glutamate (RHEA:46892)
Cofactors recorded on its proteins: pyridoxal 5'-phosphate (1)
Pathways recorded on its proteins:
- Bacterial outer membrane biogenesis; lipopolysaccharide biosynthesis (1)

Swiss-Prot proteins (1 in 1 organisms):
- Shewanella oneidensis (strain ATCC 700550 / JCM 31522 / CIP 106686 / LMG 19005 / NCIMB 14063 / MR-1): kdnA (Q8EEB1)

This is EC 2.6.1.109, 8-amino-3,8-dideoxy-alpha-D-manno-octulosonate transaminase.
Class: Transferases (EC 2.-.-.-) > Transferring nitrogenous groups (EC 2.6.-.-) > Transaminases (EC 2.6.1.-)
Comments:
- The enzyme, characterized from the bacterium Shewanella oneidensis, forms 8-amino-3,8-dideoxy-alpha-D-manno-octulosonate, an aminated form of Kdo found in lipopolysaccharides of members of the Shewanella genus. cf. EC 1.1.3.48.
